Chloroprene
Rattus norvegicus, Comparative Toxicogenomics Database, MeSH D002737

Chloroprene results in increased expression of mRNA:
- Aak1, Abcb1a, Abi1, Acap2, Acbd3, Acer2, Acot2, Adarb1, Add3, Aebp1, Aff4, Ago2, Akap9, Akr1b15, Aldh1a7, Alkbh5, Angpt1, Ankrd11, Ankrd12, Ankrd52, Apbb2, Arhgap5, Arhgef28, Arid2, Arid4a, Arid5b, Arl10, Ash1l, Atp1b1, Atp7a, Atp8b1, Atrx, Atxn7, B3gnt2, Baz2b, Bbx, Bckdha, Bhlhe40, Bhlhe41, Bmp1, Bmpr1a, Bmpr2, Bptf, Brd10, Brd4, C1ql3, Cald1, Casp8ap2, Cbl, Ccar1, Ccdc127, Ccne2, Ccser2, Cd163, Cdc42bpa, Cdh22, Cdk12, Cdo1, Cebpb, Chd1, Cirbp, Cisd2, Clic4, Clip1, Cmip, Cog3, Cpd, Cpeb2, Cpne3, Cpne8, Crebrf, Crim1, Csnk2a1, Csnk2a2, Cspp1, Cwf19l2, Cyp2e1, Dag1, Dbp, Dcn, Ddr2, Ddx18, Ddx24, Ddx6, Dek, Dennd4c, Deptor, Dhx36, Dlc1, Dnmt3a, Dock4, Dzip3, Ecpas, Ednrb, Eef2k, Efr3a, Egfr, Ehd3, Eif3a, Eif3c, Eif4g1, Eif5, Eif5b, Eml4, Emsy, Ensa, Entpd5, Eprs1, Ercc6l2, Erg, Esco1, Esf1, Esm1, F13a1, F3, F5, Fam107a, Fam13a, Fam180a, Fam185a, Fam193a, Fam53b, Fam76a, Fbxl20, Fbxo15, Fbxo46, Fkbp5, Flt1, Fmo2, Fmo3, Fnip2, Foxo1, Gapvd1, Gbf1, Gcc2, Gclc, Gnas, Golim4, Gsr, Gsta5, Gucy1a1, Heatr6, Hectd1, Hhip, Hnrnpa1, Hook3, Hsd17b7, Hspa9, Htra3, Hycc2 (PMID 23125180)
- Id2, Igfbp5, Il7r, Itga8, Itgb1bp1, Itsn2, Jam2, Jun, Kat6a, Kcnj15, Kdm5a, Kdsr, Khsrp, Kitlg, Klf15, Klf5, Klf6, Klf9, Klhl42, Kmt2e, Krit1, Large1, Larp4-ps1, Ldb3, Lilrb4, Limch1, Lox, Loxl2, Lpar1, Lpgat1, Lrp6, Lrrc8b, Luc7l3, Lyst, Lyve1, Mapk8, Marcks, Mat2a, Med1, Mef2a, Mff, Mga, Mical2, Mindy2, Mllt10, Mllt3, Mob1b, Mphosph8, Msi2, Mtus1, Myo10, Myo1b, N4bp1, Naa15, Ncor1, Nedd4, Nfix, Nipsnap2, Nit1, Nkap, Nop58, Nqo1, Nr1d1, Nr1d2, Nr2f2, Nrxn1, Palm2akap2, Pals1, Pbrm1, Pcdh17, Pcdh19, Pcsk1, Pdk4, Per2, Per3, Pfkfb1, Pfkfb3, Phb2, Phf14, Phf20l1, Phip, Pir, Pja2, Plaur, Plekha1, Plpp3, Pnisr, Pnn, Pogz, Ppig, Ppp1r12a, Prcp, Prex2, Prpf40a, Prpf4b, Ptpn4, Ptprd, Ptprs, Pum1, Pwwp2a, Qrich1, Rab14, Rac1, Rad50, Ranbp9, Rap2b, Rapgef5, Raph1, Rb1cc1, Rbbp6, Rbm39, Rbm5, Rbsn, Resf1, Rif1, Ro60, Rock1, Rora, Rpap3, Rprml, Rps6ka5, Runx1t1, Samd8, Samd9, Samd9l, Scd, Setd5, Sf3b1, Sf3b2, Sftpb, Sgcb, Sgf29, Sik1, Slc23a2, Slc5a1, Slc6a6, Sltm, Smarca4, Smc4, Smchd1, Smurf2, Snhg11, Snrnp48, Snx27, Sostdc1, Sp1, Spag9, Sptbn1, Srpk2, Srrm2 (PMID 23125180)
- Srsf11, Srxn1, Ssr3, Stat3, Stk4, Ston2, Sv2b, Taf1d, Tbl1xr1, Tcf4, Tef, Tent5b, Thoc2, Thra, Tiparp, Tlk1, Tmed5, Tmem161b, Tmem252, Tmf1, Tnrc6b, Togaram1, Tollip, Topbp1, Tor1aip1, Tpr, Tra2a, Trak2, Trim54, Trio, Trps1, Tsc22d3, Tsku, Ttc3, Ttll7, Tulp4, Tut4, Txnrd1, Uap1, Ube2h, Ube3a, Ubn1, Ubn2, Ubxn4, Usp7, Vcl, Vdac1, Vezf1, Wasf2, Washc4, Wasl, Wbp4, Wdfy1, Wdr33, Wee1, Xiap, Xpo4, Xrn2, Zbtb20, Zc3h13, Zc3h14, Zdhhc20, Zdhhc21, Zeb2, Zfhx4, Zfp28, Zfp329, Zfp40, Zfp445, Zfp451, Zfp61, Zfp638, Zfp788, Zfp91, Zfp292, Zfp518a (PMID 23125180)

Chloroprene results in decreased expression of mRNA:
- Acp5, Ada, Adamts5, Ahsp, Alas2, Aldh1a2, Angptl4, Aoc1, Aplnr, Apol9a, Arhgap8, Arid1b, Armcx2, Bace2, Bambi, Bmal1, Bnc1, Bst2, C1h11orf24, Ccl9, Ccnjl, Cd93, Cldn15, Cmpk2, Col5a1, Copg2, Crebbp, Crym, Csnk1a1, Cx3cl1, Cxcl3, Cybb, Cyp1a1, Cyp26b1, Dhx58, Efhd1, Eln, Eml2, Etv1, Etv4, Eva1a, Fam110b, Fam3b, Fgr, Flt4, Foxq1, G0s2, Gata3, Gpd2, Gpr68, Hs3st6, Hsd11b2, Id4, Ifi27l2a, Igtp, Inhca, Irf1, Irf7, Irgm, Isg15, Jchain, Kank4, Kazald1, Kcne2, Kctd3, Klhl5, Leo1, Loxl1, Lrrn4, Lsm12, Ly86, Mal, Map4k4, Marchf3, Masp1, Mcm6, Mcub, Mix23, Mrgprf, Msln, Naa40, Nek1, Nfia, Nfil3, Nfkbie, Nog, Noxo1, Npas2, Oas1b, Oasl, Parp12, Pcp4l1, Pik3c2b, Plin2, Pnkd, Pou2af1, Prkcd, Prr15, Psmb9, Ptpro, Rasl12, Rcn1, Rnase6, Rnd1, Rnf114, Rrad, Rsad2, Rtp4, Samd11, Scd, Serpine2, Slc15a3, Slc25a1, Slc25a25, Slc25a35, Slc7a9, Slco4a1, Sox4, Spin2a, Spn, Spon2, Stx11, Tap1, Tead3, Them5, Tifab, Tnf, Tnfrsf25, Tril, Tshz1, Uba7, Ube2l6, Usp18, Vgll4, Wnt2, Wt1 (PMID 23125180)
